# Cerebellofaciodental syndrome
KEGG disease H02271
Category: Congenital malformation

Cerebellofaciodental syndrome (CFDS) is an autosomal recessive disorder characterized by cerebellar hypoplasia and intellectual disability, as well as facial dysmorphic features, short stature, microcephaly, and dental anomalies. Biallelic missense alterations of BRF1 have been revealed in CFDS families. It is suggested that BRF1 mutations alter RNA polymerase III-dependent transcription and cause neurodevelopmental anomalies.

## Genes
- BRF1 (BRF1 general transcription factor IIIB subunit)

## Classification
- Human diseases in ICD-11 classification > 20 Developmental anomalies > Multiple developmental anomalies or syndromes > LD2F  Syndromes with multiple structural anomalies, without predominant body system involvement

## Cross-references
- ICD-11: LD2F.1Y
- OMIM: 616202

## References
- Borck G et al. BRF1 mutations alter RNA polymerase III-dependent transcription and cause neurodevelopmental anomalies. Genome Res 25:155-66 (2015) doi:10.1101/gr.176925.114
